# disks large-associated protein 5
KEGG ortholog K16804
Symbol: DLGAP5, DLG7

Functional classification
- KEGG Orthology (KO) > Brite Hierarchies > Protein families: genetic information processing > Chromosome and associated proteins
- Chromosome and associated proteins > Eukaryotic type > Centrosome formation proteins > Spindle formation proteins

Genes in model organisms
- Homo sapiens (human): DLGAP5
- Mus musculus (house mouse): Dlgap5
- Drosophila melanogaster (fruit fly): mars
- Rattus norvegicus (rat): Dlgap5
- Danio rerio (zebrafish): dlgap5

References
- Yu CT et al. Phosphorylation and stabilization of HURP by Aurora-A: implication of HURP as a transforming target of Aurora-A. Mol Cell Biol 25:5789-800 (2005) doi:10.1128/MCB.25.14.5789-5800.2005
